The Cyclin M Mg2+ Exporter (CNNM) Family (TC 1.A.112)
=====================================================

Transporter Classification Database family. Class 1: Channels/Pores; subclass 1.A: α-Type Channels. Superfamily: CNNM/HlyC Superfamily. 22 transport systems.

1.A.112.1.1  Kidney metal (Mg2+) transporter, Cyclin (CNN) M2 isoform CRA_b (CNNM2). Defects cause hypomagnesemia. It has an extracellular N-terminus, an N-terminal TMS, a hydrophilic domain followed by 4 TMSs, another hydrophilic domain, and an intracellular C-terminus (de Baaij et al., 2012). CNNM2a forms heterodimers with the smaller isoform CNNM2b. The human splice variant 1 of CNNM2 (ACDP2; Q9H8M5) is a Mg2+ transporter (Brandao et al. 2012). The Bateman module is involved in AMP binding and Mg2+ sensing, and their binding causes a conformational change in the CBS module, transmitted to the transmembrane domain (Corral-Rodríguez et al. 2014). It may be able to transport divalent metal cations, Mg2+, Co2+, Mn2+, Sr2+, Ba2+, Cu2+, Fe2+ and monvalent cation, Na+. In prokaryotes, homologs are CorB/C.
  Example: Cyclin M2, CNNM2, of Mus musculus (Q3TWN3) [Animals]
  Protein: Cnnm2 (Q3TWN3) - Metal transporter CNNM2 - Mus musculus (Mouse) - 5 TMS - Cell membrane / Multi-pass membrane protein
  Structures: 4P1G, 4P1O, 5LXQ, 5MMZ, 6WUS
  PMIDs: 16141072, 19468303, 15489334, 14723793, 15899945, 19349973
  Pfam: PF01595

1.A.112.1.2  Metal transporter CNNM3 (Ancient conserved domain-containing protein 3) (mACDP3) (Cyclin-M3) of 713 aas and probably 5 TMSs with one N-terminal, and four together in the first half of the protein (Chen et al. 2018). See the family description for the domain order of the CNNM proteins.
  Example: CNNM3 of Mus musculus [Animals]
  Protein: Cnnm3 (Q32NY4) - Metal transporter CNNM3 - Mus musculus (Mouse) - 3 TMS - Cell membrane / Multi-pass membrane protein
  Structures: 5K24
  PMIDs: 19468303, 15489334, 14723793, 16141072, 19144319, 22399287
  Pfam: PF01595

1.A.112.1.3  Metal transporter CNNM3 (Ancient conserved domain-containing protein 3) (Cyclin-M3). As of 2018, the function of this protein as a Mg2+ transporter is under debate (Schäffers et al. 2018).
  Example: CNNM3 of Homo sapiens [Animals]
  Protein: CNNM3 (Q8NE01) - Metal transporter CNNM3 - Homo sapiens (Human) - 2 TMS - Cell membrane / Multi-pass membrane protein
  Structures: 5K22, 5K23, 5K25, 5TSR, 6DFD, 6MN6, 6WUR
  PMIDs: 14702039, 15815621, 15489334, 12657465, 19413330
  Pfam: PF01595

1.A.112.1.4  Metal transporter CNNM4 (Ancient conserved domain-containing protein 4) (Cyclin-M4). As of 2018, the function of this protein as a Mg2+ transporter was under debate (Schäffers et al. 2018). However, more recently, CNNM4 was shown to play a role in the progression of cholangiocarcinoma implying an involvement of ferroptosis with therapeutic potential (Mercado-Gómez et al. 2025). microRNAs regulate cellular magnesium by tuning expression of the plasma membrane protein, CNNM4 (Lazarou et al. 2025).
  Example: CNNM4 of Homo sapiens [Animals]
  Substrates: magnesium(2+)
  Protein: CNNM4 (Q6P4Q7) - Metal transporter CNNM4 - Homo sapiens (Human) - 5 TMS - Cell membrane / Multi-pass membrane protein
  Structures: 4IY3, 6G52, 6RS2
  PMIDs: 15815621, 15489334, 12657465, 10997877, 14702039, 15840172, 18220336, 22399287, 16959974, 19200527, 19200525
  Pfam: PF00571, PF01595

1.A.112.1.5  Mg2+ exporter of 951 aas and 5 TMSs in a 1 + 4 TMS arrangement, CNNM1 (Chen et al. 2018).
  Example: CNNM1 of Homo sapiens
  Protein: CNNM1 (Q9NRU3) - Metal transporter CNNM1 - Homo sapiens (Human) - 3 TMS - Cell membrane / Multi-pass membrane protein

1.A.112.1.6  Putative Mg2+ exporter of 875 aas and 5 TMSs, CNNM2 or ACDP2 (Chen et al. 2018). The bacterial CorC is involved in resistance to antibiotic exposure and to the survival of pathogenic microorganisms in their host environments. CorC possesses a cytoplasmic region containing the (regulatory ?) ATP-binding site (Huang et al. 2021). An inhibitor, IGN95a, targets the ATP-binding site and blocks both ATP binding and Mg2+ export. The cytoplasmic domain structure in complex with IGN95a was determined (Huang et al. 2021). With ATP bound to the cytoplasmic domain, the conformational equilibrium of CorC shifts toward the inward-facing state of the transmembrane domain (Huang et al. 2021). These considerations suggest that CorC may be an ATP-driven Mg2+ efflux porter, and if so, the family belongs in TC sub-class, 3.A. CorC homologs may be able to export Mg2+, Co2+, Mn2+, Sr2+, Ba2+, Cu2+ and Fe2+.
  Example: CNNM2 of Homo sapiens
  Substrates: barium(2+), strontium(2+), magnesium(2+), cobalt(2+), copper(2+), iron(2+), manganese(2+)
  Protein: CNNM2 (Q9H8M5) - Metal transporter CNNM2 - Homo sapiens (Human) - 5 TMS - Cell membrane / Multi-pass membrane protein
  Structures: 4IY0, 4IY2, 4IY4, 4IYS, 6DJ3, 6N7E

1.A.112.1.7  Uncharacterized protein of 734 aas and 5 N-terminal TMSs.
  Example: UP of Trypanosoma cruzi
  Protein: ESS62832.1 - hypothetical protein TCDM_09447 - Trypanosoma cruzi Dm28c - 5 TMS

1.A.112.1.8  CNNM Mg2+ transport protein of 494 aas and 5 TMSs in a 1 + 4 TMS arrangement. It has a CNNM domain (residues 1 - 220) and three CBS domains, CBS1, 2, and 3 (residues 230 - 425).
  Example: CNNM Mg2+ transporter of Arabidopsis thaliana
  Substrates: magnesium(2+)
  Protein: CBSDUF1 (Q67XQ0) - DUF21 domain-containing protein At4g14240 - Arabidopsis thaliana (Mouse-ear cress) - 5 TMS - Membrane / Multi-pass membrane protein

1.A.112.1.9  CNNM putative Mg2+ transport channel of 527 aas with 5 TMSs. The hydrophobic CNNM domain is N-terminal followed by 3 CBS domains.
  Example: CNNM of Arabidopsis thaliana
  Substrates: magnesium(2+)
  Protein: CBSDUF7 (Q8RY60) - DUF21 domain-containing protein At1g47330 - Arabidopsis thaliana (Mouse-ear cress) - 5 TMS - Membrane / Multi-pass membrane protein

1.A.112.2.1  Uncharacterized protein of 384 aas and 4 TMSs. The region of sequence similarity with established CorC proteins is in a hydrophilic region following the TMSs, putting into question the assignment of this protein to family 9.A.40. The N-terminal domain of 100 aas and 2 TMSs does not show sequence similarity with anything outside of the Candidatus Saccharibacteria bacteria.
  Example: UP of Candidatus Saccharibacteria bacterium
  Protein: PLS82034 - PLS82034.1 hypothetical protein CYG49_00155 - Candidatus Saccharibacteria bacterium - 3 TMS

1.A.112.2.2  CNNM (Mg2+ transporter) protein of 434 aas with an N-terminal 4 TMSs, equispaced, large small, large small peaks of hydrophobicity, YrkA (Chen and Gehring 2023).
  Example: YrkA of Bacillus subtilis (Q45494) [Bacteria]
  Protein: yrkA (P54428) - Protein YrkA - Bacillus subtilis (strain 168) - 4 TMS - Cell membrane / Multi-pass membrane protein
  PMIDs: 9308178, 9384377, 8969508, 7608059
  Pfam: PF00571, PF03471, PF01595

1.A.112.2.3  Probable Mg2+ exporter of 452 aas. It does not exhibit hemolysin activity (Sałamaszyńska-Guz and Klimuszko 2008).
  Example: TylC-like protein of Campylobacter jejuni [Proteobacteria]
  Protein: Cj0183 (Q0PBV6) - Putative integral membrane protein with haemolysin domain - Campylobacter jejuni subsp. jejuni serotype O:2 (strain NCTC 11168) - 4 TMS

1.A.112.2.4  Uncharacterized protein of 444 aas and 4 TMSs, YhdP. Mutations in yhdP increase the activity of sigmaW (Turner and Helmann 2000).
  Example: YhdP of Bacillus subtilis
  Substrates: magnesium(2+), cobalt(2+)
  Protein: yhdP (O07585) - Protein YhdP - Bacillus subtilis (strain 168) - 4 TMS - Cell membrane / Multi-pass membrane protein

1.A.112.2.5  CorC homologue, YfjD or YpjE, of 428 aas and 4 TMSs in a 1 + 3 TMS arrangement at the N-terminus of the protein. This hydrophobic region is followed by a larger hydrophilic domain. It is encoded within a two gene operon with YpjD (CorE), a putative cytochrome c assembly protein of 8 or 9 TMSs (P64432; TC# 9.B.14.3.6) (Huang et al. 2021).
  Example: YfjD of E. coli
  Protein: yfjD (P37908) - Inner membrane protein YfjD - Escherichia coli (strain K12) - 4 TMS - Cell inner membrane / Multi-pass membrane protein

1.A.112.2.6  Uncharacterized CorC protein of 327 aas and 3 N-terminal TMSs. The region of sequence similarity with HlyC proteins (TC# 1.C.126) is in a hydrophilic C-terminal region following the TMSs.
  Example: UP of Candidatus Saccharibacteria bacterium
  Protein: OGL33749.1 - hypothetical protein A3E20_03270 - Candidatus Saccharibacteria bacterium RIFCSPHIGHO2_12_FULL_47_16 - 3 TMS

1.A.112.2.7  Mg2+ and Co2+ transporter, CorB, of 413 aas and 3 TMSs. It contains DUF21, CBS pair, and CorC-HlyC domainsin succession.
  Example: CorB of Pseudomonas bauzanensis
  Substrates: magnesium(2+), cobalt(2+)
  Protein: SES26846.1 - Mg2+ and Co2+ transporter CorB, contains DUF21, CBS pair, and CorC-HlyC domains - Pseudomonas bauzanensis - 3 TMS

1.A.112.2.8  HlyC/CorC family transporter of 354 aas and 4 TMSs.
  Example: CorC domain protein of Micromonospora peucetia
  Substrates: magnesium(2+), cobalt(2+)
  Protein: WP_091620562.1 - HlyC/CorC family transporter - Micromonospora peucetia - 3 TMS

1.A.112.2.9  Uncharacterized protein of 329 aas and 4 TMSs.
  Example: UP of Verrucomicrobia bacterium
  Protein: PWU15472.1 - hypothetical protein C5B50_15340 - Verrucomicrobia bacterium - 3 TMS

1.A.112.2.10  Magnesium and cobalt efflux protein, CorC or MpfA (Magnesium Protection Factor A) of 449 aas and 4 N-terminal TMSs, apparently in a 2 + 2 TMS arrangement. Evidence has been presented that this protein catalyzes active Mg2+ extrusion from the cell (Armitano et al. 2016). If so, It must be an active transporter, either a secondary carrier (TC subclass 2.A) or an ATP hydrolysis-driven exporter (TC subclass 3.A).
  Example: MpfA of Staphylococcus aureus
  Substrates: magnesium(2+)
  Protein: T1Y8N2 - Magnesium and cobalt efflux protein corC - Staphylococcus aureus subsp. aureus CN1 - 4 TMS

1.A.112.2.11  PaeA, YtfL, UPF0053 inner membrane protein, Duf21 domain containing protein, HlyC/CorC family transporter, hemolysin homolog of 447 aas and 4 N-terminal TMSs (residues 1 - 200) followed by a large hydrophilic domain (cystathionine beta-synthase, CBS, residues 201 - 447), possibly with a single TMS at about residue 320. It transports cadaverine and putrescine. In fact, Salmonella, Klebsiella pneumoniae (TC# 1.A.112.1.12) and E. coli synthesize, import, and export cadaverine, putrescine, and spermidine to maintain physiological levels of polyamines and provide pH homeostasis. Both low and high intracellular levels of polyamines confer pleiotropic phenotypes or lethality. Iwadate et al. 2021 demonstrated that PaeA (YtfL) is required for reducing cytoplasmic cadaverine and putrescine concentrations. PaeA is involved in stationary phase survival when cells are grown in acidic medium in which they produce cadaverine. The paeA mutant is sensitive to putrescine, but not spermidine or spermine. Sensitivity to external cadaverine in stationary phase is only observed at pH > 8, suggesting that the polyamines need to be deprotonated to passively diffuse into the cell. In the absence of PaeA, intracellular polyamine levels increase and the cells lose viability. Ectopic expression of the known cadaverine exporter, CadB, in stationary phase partially suppresses the paeA mutant phenotype, and overexpression of paeA in exponential phase partially complements a cadB mutant grown in acidic medium. Thus, PaeA is a cadaverine/putrescine exporter, reducing potentially toxic levels under certain stress conditions (Iwadate et al. 2021).
  Example: PaeA of E. coli
  Substrates: putrescine, cadaverine
  Protein: paeA (P0AE45) - Polyamine export protein - Escherichia coli (strain K12) - 4 TMS - Cell inner membrane / Multi-pass membrane protein

1.A.112.2.12  YtfA, DUF21 domain-containing protein, HlyC/CorC family transporter, magnesium and cobalt efflux protein CorC_2 or CorC_3, of 445 aas and 4 N-terminal TMSs plus a large hydrophilic domain as the C-terminal 250 residues. Based on the E. coli ortholog, it probably transports putrescine and canavanine (Iwadate et al. 2021). Klebsiella pneumoniae is a source of widespread contamination of medical equipment, causing pneumonia as well as other multiorgan metastatic infections. During K. pneumoniae infections of lung epithelia, microtubules are severed and then eliminated, and YtfA plays a role, probably by secreting a relevant compound (Chua et al. 2019).
  Example: YtfL of Klebsiella pneumoniae
  Substrates: L-canavanine, putrescine
  Protein: W9BK01 - DUF21 domain-containing protein - Klebsiella pneumoniae - 4 TMS - Membrane / Multi-pass membrane protein

1.A.112.2.13  CorB (CNNM) has been structurally ellicidated. Chen et al. 2021 determined the crystal structure of an archaeal CorB protein in two conformations (apo and Mg2+-ATP bound). The transmembrane DUF21 domain exists in an inward-facing conformation with a Mg2+ ion coordinated by a conserved pi-helix. In the absence of Mg2+-ATP, the CBS-pair domain adopts an elongated dimeric configuration with previously unobserved domain-domain contacts. A role of the structural rearrangements in mediating Mg2+-ATP sensing was suggested. An in vitro, liposome-based assay was used to demonstrate direct Mg2+ transport by CorB proteins (Chen et al. 2021). CNNM2 and CNNM4 are found abundantly in the basolateral membrane of kidney and colon epithelial cells, where renal/intestinal (re)absorption of Mg2+ occurs. In humans, mutations in CNNM proteins are linked to two genetic diseases: CNNM2 mutations cause hypomagnesemia while mutations in CNNM4 are associated with Jalili syndrome. CNNM2-knockout mice are embryonic lethal, while loss of CNNM4 leads to male infertility and susceptibility to cancer. CNNMs are additionally implicated in hypertension, non-alcoholic steatohepatitis, and schizophrenia (Chen et al. 2021). CorB was proposed to mediate Mg2+ efflux together with CorC and CorD, in which CorC is a soluble protein that shares high sequence similarity to the cytosolic domains of CorB. Subsequently, many other CorB orthologs have been implicated in Mg2+ transport. For example, the Staphylococcus aureus ortholog, MpfA, is thought to function as a Mg2+ exporter as deletion mutants are unable to grow in the presence of high concentrations of magnesium. Disruption of the homologous gene (yhdP) in Bacillus subtilis leads to increased cellular Mg2+ content, again supporting a role in Mg2+ efflux (Chen et al. 2021). MtCorB from a thermophilic archaeon (Methanoculleus thermophilus) has been crystalized and structurally illucidated (Chen et al. 2021).
  Example: CorB of Methanoculleus thermophilus
  Substrates: magnesium(2+), cobalt(2+)
  Protein: SDJ87353.1 - Hemolysin, contains CBS domains - Methanoculleus thermophilus - 4 TMS